adenylylsulfate kinase (Adenylyl-sulfate kinase, cysC, UniProt P0A6J1)

Organism: Escherichia coli K-12
EC: 2.7.1.25
Copies in the complex: 2

Reactions catalysed
Adenosine phosphosulfate + Adenosine triphosphate => Phosphoadenosine phosphosulfate + Adenosine diphosphate + Hydrogen Ion

Function
Involved in adenylylsulfate kinase activity. Catalyzes the synthesis of activated sulfate.